ModelSEED biochemistry: EC 1.5.4

3 reactions.

pyrimidodiazepine:glutathione-disulfide oxidoreductase (rxn02800): H2O + Oxidized glutathione + Pyrimidodiazepine <=> 2 GSH + 6-Pyruvoyltetrahydropterin. EC 1.5.4.1; dG'0 11.5 +/- 0.7 kcal/mol (eQuilibrator); KEGG R03984; MetaCyc 1.5.4.1-RXN; Rhea 10720, 10721, 10722, 10723; also called (ring-opening, cyclizing); pyrimidodiazepine:glutathione-disulfide oxidoreductase (ring-opening, cyclizing)
pyrimidodiazepine:glutathione-disulfide oxidoreductase (ring-opening, cyclizing) (rxn06547): H2O + Oxidized glutathione + Pyrimidodiazepine <=> 2 GSH + 6-Pyruvoyltetrahydropterin. EC 1.5.4.1; dG'0 11.5 +/- 0.7 kcal/mol (eQuilibrator); KEGG R03984; MetaCyc 1.5.4.1-RXN; Rhea 10720, 10721, 10722, 10723; also called (ring-opening, cyclizing); pyrimidodiazepine:glutathione-disulfide oxidoreductase; obsolete duplicate of rxn02800
pyrimidodiazepine synthase (rxn17249): H2O + Oxidized glutathione + Pyrimidodiazepines <=> 2 GSH + 6-Pyruvoyltetrahydropterin. EC 1.5.4.1; dG'0 11.5 +/- 0.7 kcal/mol (eQuilibrator); MetaCyc 1.5.4.1-RXN; also called PDA synthase; pyrimidodiazepine:glutathione-disulfide oxidoreductase (ring-opening, cyclizing); pyrimidodiazepine:oxidized-glutathione oxidoreductase (ring-opening, cyclizing)